lupanine biosynthesis (MetaCyc pathway; reactions matched in BKMS-react)

- 13-hydroxylupanine O-tigloyltransferase (EC 2.3.1.93): (E)-2-methylcrotonoyl-CoA + 13-hydroxylupanine = CoA + 13-[(E)-2-methylcrotonoyl]oxylupanine
   note: natural substrates
   ids: KEGG R04205; MetaCyc RXN-8694; BRENDA BR44096
- ornithine decarboxylase (EC 4.1.1.17) [Homo sapiens ODC1; Mus musculus Odc1; Saccharomyces cerevisiae S288C SPE1; Escherichia coli K-12 speC, speF]; lysine decarboxylase (EC 4.1.1.18) [Escherichia coli K-12 ldcC, cadA]; arginine decarboxylase (EC 4.1.1.19) [Escherichia coli K-12 adiA, speA; Arabidopsis thaliana ADC1, ADC2; Bacillus subtilis subsp. subtilis str. 168 speA]; adenosylmethionine decarboxylase (EC 4.1.1.50) [Homo sapiens AMD1; Mus musculus Amd1, Amd2; Saccharomyces cerevisiae S288C SPE2; Escherichia coli K-12 speD; Arabidopsis thaliana SAMDC1, SAMDC2, SAMDC3, SAMDC4; Bacillus subtilis subsp. subtilis str. 168 speH]; diaminobutyrate decarboxylase (EC 4.1.1.86); lysine/ornithine carboxy-lyase (EC 4.1.1.B12): L-lysine = cadaverine + CO2
   note: natural substrates
   ids: KEGG R00462; MetaCyc LYSDECARBOX-RXN; SABIO-RK 899; BRENDA BR6435
- no enzyme assigned: 3 Cadaverine + 4 Pyruvate <=> 17-Oxosparteine + 4 L-Alanine + 3 H2O
   note: enzyme not yet characterized   17-oxosparteine synthase; This reaction has been modified from the original literature in order to be balanced |CITS: [16662483]|.; natural substrates
   ids: KEGG R09048; MetaCyc RXN-8688
- no enzyme assigned: 17-Oxosparteine <=> Lupanine
   note: enzyme not yet characterized; natural substrates
   ids: KEGG R09049; MetaCyc RXN-8692
- no enzyme assigned: Lupanine <=> 13-Hydroxylupanine
   note: enzyme not yet characterized; natural substrates
   ids: KEGG R09050; MetaCyc RXN-8693
Gene names in square brackets are Swiss-Prot proteins with that EC number.